Drug: Abarelix (USAN/INN)
KEGG drug D02738
Also called: Plenaxis (TN)

Properties:
- Formula: C72H95ClN14O14
- Exact mass: 1414.6841
- Mol weight: 1416.06

Efficacy:
- Antineoplastic, Gonadotropin-releasing hormone receptor antagonist

Targets:
- GNRHR

Pathways of the targets:
- Neuroactive ligand-receptor interaction (hsa04080)
- GnRH signaling pathway (hsa04912)

Classification:
- Anatomical Therapeutic Chemical (ATC) classification > L ANTINEOPLASTIC AND IMMUNOMODULATING AGENTS > L02 ENDOCRINE THERAPY > L02B HORMONE ANTAGONISTS AND RELATED AGENTS > L02BX Other hormone antagonists and related agents > L02BX01 Abarelix
- Target-based classification of drugs > G Protein-coupled receptors > Rhodopsin family > Gonadotropin-releasing hormone > GNRHR
- New drug approvals in the USA [br08319.html] > New molecular entities and new therapeutic biological products
- New drug approvals in the USA, Europe and Japan [br08328.html] > Approval dates by FDA, EMA and PMDA

Comment:
- pituitary hormone-release inhibiting peptide
- ATC code: L02BX01

Cross-references:
- CAS: 183552-38-7
- PubChem: 17396902
- LigandBox: D02738
- NIKKAJI: J1.401.931F
